One subsystem of Published model iPP668, a genome-scale metabolic model of an organism that the file does not name: 13 reactions.
The model file names no subsystems; reactions are grouped by the subsystem or pathway that their identifiers have in BiGG, VMH, KEGG or MetaCyc, so a group may be only a fragment of its pathway.

reaction | equation | compartment | EC | gene rule | PMID
Cystathione b lyase  peroxisomal | cyst-L + h2o → hcys-L + nh4 + pyr | glyoxysome | 4.4.1.8 | - | -
Homoserine O trans acetylase | accoa + hom-L ⇌ achms + coa | cytoplasm | 2.3.1.31 | - | -
O acetylhomoserine  thiol  lyase | achms + ch4s → ac + h + met-L | cytoplasm | 2.5.1.49 | - | -
Methionine adenosyltransferase | atp + h2o + met-L → amet + pi + ppi | cytoplasm | 2.5.1.6 | - | -
Diphthine synthase | amet + caphis → ahcys + cmaphis + h | cytoplasm | 2.1.1.98 | - | -
Adenosylhomocysteinase | ahcys + h2o → adn + hcys-L | cytoplasm | 3.3.1.1 | - | -
Cystathionine beta synthase | hcys-L + ser-L → cyst-L + h2o | cytoplasm | 4.2.1.22 | - | -
Cystathionine g lyase | cyst-L + h2o → 2obut + cys-L + nh4 | cytoplasm | 4.4.1.1 | - | -
Cystathionine b-lyase | cyst-L + h2o → hcys-L + nh4 + pyr | cytoplasm | 4.4.1.8 | - | -
Homocysteine S-methyltransferase | amet + hcys-L → ahcys + h + met-L | cytoplasm | 2.1.1, 2.1.1.10 | - | -
Methionine synthase | 5mthf + hcys-L → h + met-L + thf | cytoplasm | 2.1.1.13 | - | -
5 methyltetrahydropteroyltriglutamate homocysteine S methyltransferase | hcys-L + mhpglu → hpglu + met-L | cytoplasm | 2.1.1.14 | - | -
O acetylhomoserine  thiol  lyase | achms + h2s → ac + h + hcys-L | cytoplasm | 2.5.1.49 | - | -

Subsystem: Methionine Metabolism